# Butocarboxim
KEGG compound C18645

Properties
* Formula: C7H14N2O2S
* Exact mass: 190.0776
* Mol weight: 190.27

Classification
* Pesticides > Pesticides > Insecticides > Carbamate insecticides

Cross-references
* CAS: 34681-10-2
* PubChem: 124489319
